TWIST1: pathway-derived functional interactions
Reactome functional interaction network. Organism: Homo sapiens.

TWIST1 acts on and is inhibited (-) by [activation, inhibition] NR3C1, PPARGC1B.
TWIST1 inhibits (-) and is acted on by [activation, inhibition] ABL1, EP300, MAML1, MAML2, MYC, NOTCH1, RBPJ.
TWIST1 is acted on by [expression control] CTBP2.
TWIST1 is functionally linked, without direction, to [same complex, same reaction, shared input] RUNX2.
TWIST1 is functionally linked, without direction, to [same reaction] CBFB, ESR1, PPARGC1A.
TWIST1 is inhibited by (-) [inhibition] ESRRA.